Relations of Homo sapiens EFCAB2 in Comparative Toxicogenomics Database, through Pathway Commons
Gene-to-gene relations here were derived automatically, often by joining two papers through a shared chemical. They need not mean that one gene acts on the other.

EFCAB2 has its expression controlled by NOG [PMID 27188386].
EFCAB2 is affected by Arsenic [PMID 18414638, 25304211]; Copper [PMID 20971185]; Resveratrol [PMID 23557933]; aflatoxin M1 [PMID 30928695]; aldehyde [PMID 25014914]; all-trans-retinoic acid [PMID 23724009, 33167477]; aristolochic acid A [PMID 33212167]; belinostat [PMID 27188386]; benzo[a]pyrene [PMID 20106945, 21632981, 22228805, 27901495]; butanal [PMID 26079696]; cadmium atom [PMID 35301059]; cyclosporin A [PMID 20106945, 25562108, 27989131]; dorsomorphin [PMID 27188386]; doxorubicin [PMID 29803840]; methyl methanesulfonate [PMID 23649840]; pentanal [PMID 26079696]; perfluorohexanesulfonic acid [PMID 25812627, 37995155]; perfluorononanoic acid [PMID 25812627]; perfluorooctane-1-sulfonic acid [PMID 25812627]; propanal [PMID 26079696]; sodium arsenite [PMID 34032870]; sunitinib [PMID 31533062]; valproic acid [PMID 23179753, 25979313, 26272509, 27188386].